2-Formylglutarate (cpd14880) in ModelSEED biochemistry

formula C6H6O5, charge -2, mass 158.0; SMILES O=CC(CCC(=O)[O-])C(=O)[O-]; InChIKey NMUKFRCHLYPKSR-UHFFFAOYSA-L

Synonyms: (S)-2-formylglutarate; 2-formylpentanedioate

KEGG C16159; MetaCyc CPD-9437; ChEBI 58776

Consumed in:
- NH3 + 2-Formylglutarate => 2 H2O + 1,4,5,6-Tetrahydro-6-oxonicotinate (rxn07774, EC 3.5.2.18)
- NADH + H+ + 2-Formylglutarate <=> NAD + (S)-2-(Hydroxymethyl)glutarate (rxn07775, EC 1.1.1.291)